Category: Defensins, alpha
Organism: Homo sapiens
Source: HGNC, mainclass

Members (5):
1. DEFA1B, DEFA3, DEFA4, DEFA5, DEFA6